MNXR136203: anteisoheptadecanoyl-glycerol-3-phosphate O-acyltransferase

Reaction: fa12coa + sn-glycerol 3-phosphate = CoA + 1-anteisoheptadecanoyl-sn-glycerol 3-phosphate
Not balanced or not checked.
Compounds:
- fa12coa (MNXM5742; seedM:cpd11434)
- sn-glycerol 3-phosphate (MNXM66; chebi:57597), C3H7O6P, charge -2, SMILES O=P([O-])([O-])OC[C@H](O)CO
- CoA (MNXM727276; chebi:57287), C21H32N7O16P3S, charge -4, SMILES CC(C)(COP(=O)([O-])OP(=O)([O-])OC[C@H]1O[C@@H](N2C=NC3=C2N=CN=C3N)[C@H](O)[C@@H]1OP(=O)([O-])[O-])[C@@H](O)C(=O)NCCC(=O)NCCS
- 1-anteisoheptadecanoyl-sn-glycerol 3-phosphate (MNXM9603; seedM:cpd15672)
EC numbers: 2.3.1.15 (glycerol-3-phosphate 1-O-acyltransferase)

The same reaction in each source database:
- ModelSEED rxn10206 (anteisoheptadecanoyl-glycerol-3-phosphate O-acyltransferase): Glycerol-3-phosphate + fa12coa = CoA + 1-anteisoheptadecanoyl-sn-glycerol 3-phosphate
